iNJ661: Polyprenyl Metabolism
Organism: Mycobacterium tuberculosis H37Rv
17 reactions and 13 genes.

1. 1-deoxy-D-xylulose 5-phosphate synthase, EC 2.2.1.7
   Glyceraldehyde 3-phosphate + H+ + Pyruvate -> CO2 + 1-deoxy-D-xylulose 5-phosphate  (cytosol)
   Genes: dxs1 [Rv2682c] or dxs2 [Rv3379c]

2. 1-deoxy-D-xylulose reductoisomerase, EC 1.1.1.267
   1-deoxy-D-xylulose 5-phosphate + H+ + NADPH -> 2-C-methyl-D-erythritol 4-phosphate + NADP+  (cytosol)
   Genes: dxr [Rv2870c]

3. 2-C-methyl-D-erythritol 4-phosphate cytidylyltransferase, EC 2.7.7.60
   2-C-methyl-D-erythritol 4-phosphate + CTP + H+ -> 4-(cytidine 5'-diphospho)-2-C-methyl-D-erythritol + Diphosphate  (cytosol)
   Genes: ispD [Rv3582c]

4. 4-(cytidine 5'-diphospho)-2-C-methyl-D-erythritol kinase, EC 2.7.1.148
   4-(cytidine 5'-diphospho)-2-C-methyl-D-erythritol + ATP -> 2-phospho-4-(cytidine 5'-diphospho)-2-C-methyl-D-erythritol + ADP + H+  (cytosol)
   Genes: ispE [Rv1011]

5. 2-C-methyl-D-erythritol 2,4-cyclodiphosphate synthase, EC 4.6.1.12
   2-phospho-4-(cytidine 5'-diphospho)-2-C-methyl-D-erythritol -> 2-C-methyl-D-erythritol 2,4-cyclodiphosphate + CMP  (cytosol)
   Genes: ispF [Rv3581c]

6. 2C-methyl-D-erythritol 2,4 cyclodiphosphate dehydratase
   2-C-methyl-D-erythritol 2,4-cyclodiphosphate + H+ -> 1-hydroxy-2-methyl-2-(E)-butenyl 4-diphosphate + H2O  (cytosol)

7. 1-hydroxy-2-methyl-2-(E)-butenyl 4-diphosphate reductase (ipdp), EC 1.17.1.2
   1-hydroxy-2-methyl-2-(E)-butenyl 4-diphosphate + H+ + NADH -> H2O + Isopentenyl diphosphate + NAD+  (cytosol)

8. UDPDPS2
   (E,E,E,E,E,E,E,Z,Z) Decaprenyl diphosphate + Isopentenyl diphosphate -> Diphosphate + Undecaprenyl diphosphate  (cytosol)
   Genes: Rv2361c

9. Undecaprenyl-diphosphate synthase
   All trans Decaprenyl diphosphate + Isopentenyl diphosphate -> Diphosphate + Undecaprenyl diphosphate  (cytosol)
   Genes: Rv2361c

10. Isopentenyl-diphosphate D-isomerase, EC 5.3.3.2
   Isopentenyl diphosphate <-> Dimethylallyl diphosphate  (cytosol)
   Genes: idi [Rv1745c]

11. Geranyltranstransferase, EC 2.5.1.10
   Geranyl diphosphate + Isopentenyl diphosphate -> Farnesyl diphosphate + Diphosphate  (cytosol)
   Genes: Rv1086

12. Decaprenyl synthase, EC 2.5.1.91
   Farnesyl diphosphate + 7 Isopentenyl diphosphate -> All trans Decaprenyl diphosphate + 7 Diphosphate  (cytosol)

13. DCPDPS
   Farnesyl diphosphate + 7 Isopentenyl diphosphate -> (E,E,E,E,E,E,E,Z,Z) Decaprenyl diphosphate + 7 Diphosphate  (cytosol)

14. Decaprenyl-diphosphatase
   (E,E,E,E,E,E,E,Z,Z) Decaprenyl diphosphate + H2O -> (E,E,E,E,E,E,E,Z,Z) decaprenyl phosphate + H+ + Phosphate  (cytosol)
   Genes: Rv2136c

15. Phosphoribose transferase (undecaprenyl phosphate)
   (E,E,E,E,E,E,E,Z,Z) decaprenyl phosphate + 5-Phospho-alpha-D-ribose 1-diphosphate -> Decaprenylphosphoryl-beta-D-5-phosphoribose + Diphosphate  (cytosol)
   Genes: ubiA [Rv3806c]

16. DCPDPP
   Decaprenylphosphoryl-beta-D-5-phosphoribose + H2O -> Decaprenylphosphoryl-beta-D-5-ribose + Phosphate  (cytosol)

17. Decaprenylphosphoryl  ribose, arabinofuranose isomerization
   Decaprenylphosphoryl-beta-D-5-ribose <-> Decaprenylphosphoryl-beta-D-arabinofuranose  (cytosol)
   Genes: dprE2 [Rv3791] and dprE1 [Rv3790]